A compound

Properties
  Formula: C7H15Cl2N2O2P
  Exact mass: 260.0248
  Mol weight: 261.08

Reactions
  this compound + NADPH + H+ + Oxygen <=> 4-Hydroxycyclophosphamide + NADP+ + H2O (R08275, EC 1.14.14.-)
  this compound <=> Dechloroethylcyclophosphamide + Chloroacetaldehyde (R08276, EC 1.14.14.-)

Pathways
  Drug metabolism - cytochrome P450 (map00982)

Classification
  Prodrugs [br08324.html]

This compound is Cyclophosphamide.
KEGG compound C07888

Comment
  Same as: D07760

Cross-references
  CAS: 50-18-0
  PubChem: 10090
  ChEBI: 4027
  J-GLOBAL: J2.793F
